Pathway figure: Fucosylation in immune cell function
Paper: l-Fucose: a dietary sugar with multifaceted potential in the biology and therapy of cancer. Amirreza Bitaraf, et al. Nat Rev Cancer. 2026 Apr;26(4). PMC13131010, F2
Candidate Homo sapiens genes, from OCR of the figure and alias matching: CD4, HLA-DRB1, CCL22, TLR4, CD14, IFNG, VCP, ERAP1, TAP2, IRF3, CCL17, CD86, CD80

Caption: a, l-Fucose (LF) enhances tumour-intrinsic fucosylation and cell surface localization of major histocompatibility complex class II (MHCII) (human leukocyte antigen-DRB1 (HLA-DRB1)) on melanoma cells, a process essential for robust CD4+ T cell-mediated immune infiltration and antitumour immune responses. Mechanistically, LF appears to alter CD4+ T cell-intrinsic pathways including integrin and protein kinase A (PKA) signalling, resulting in enrichment of intratumoural central memory CD4+ T cells. b, Core fucosylation of the innate pattern recognition molecule CD14 is required for endocytosis of CD14 and Toll-like receptor 4 (TLR4), which in turn activates TIR domain-containing adapter-inducing interferon-β (TRIF)–interferon regulatory factor 3 (IRF3) signalling, type I interferon (IFNβ) production, and propagation of innate antitumour defence responses. c, LF treatment drives the polarization of dendritic cells (DCs) towards immunostimulatory antigen-presenting conventional DC1 (cDC1) and monocyte-derived DC (mo-DC) subsets, upregulating genes involved in antigen processing and presentation (valosin-containing protein (VCP), endoplasmic reticulum aminopeptidase 1 (ERAP1), histocompatibility 2, Q region locus 4 (H2-Q4), transporter associated with antigen processing 2 (TAP2)), as well as pro-inflammatory cytokines (interleukin-6 (IL-6), IL-12, IL-23), while downregulating immunosuppressive chemokines (CC-chemokine ligand 22 (CCL22), CCL17). This polarization is associated with enhanced antigen uptake, presentation and T cell activation (proliferation and interferon-γ (IFNγ) production) capacity. d, Experimental ex vivo fucosylation has been reported to increase surface levels of cutaneous lymphocyte-associated antigen (CLA), which contains the sialyl Lewis X (sLeX) epitope, on natural killer (NK) cells, promoting E-selectinmediated NK cell trafficking to tumours, NK cell effector differentiation, and downstream cytotoxic T cell (CTL) activation. These LF-induced effects enhance effector molecule production (IFNγ, granzyme B, perforin) from NK cells and amplify tumour cell killing and adaptive immune responses. GDP, guanosine diphosphate; GlcNAc, N-acetylglucosamine; Neu5Ac, N-acetylneuraminic acid; TCR, T cell receptor
